# Factor Xa inhibitor
KEGG drug group DG01662

Class
* Blood modifier agent
* DG01950  Antithrombotic agent

Members
* D07086  Rivaroxaban (JAN/USAN/INN)  <JP/US>
* D03213  Apixaban (JAN/USAN/INN)  <JP/US>
* Edoxaban
* D09710  Edoxaban (USAN/INN)
* D09546  Edoxaban tosilate hydrate (JAN)  <JP/US>
* D11568  Edoxaban tosylate (USAN)
* D08873  Betrixaban (USAN)
* D01844  Fondaparinux sodium (JAN/USP/INN)  <JP/US>
* D11029  Andexanet alfa (USAN/INN); Andexanet alfa (genetical recombination) (JAN)  <JP/US>
* D04029  Razaxaban hydrochloride (USAN)
* D04183  Fidexaban (USAN/INN)
* D06142  Tifacogin (USAN/INN)
* D08913  Eribaxaban (USAN)
* D09817  Darexaban maleate (JAN)
* D09923  Letaxaban (USAN/INN)
* D10471  Idraparinux sodium (USAN)
